S-adenosylmethioninamine biosynthesis in Azotobacter vinelandii (strain DJ / ATCC BAA-1303)

Class: Amine and polyamine biosynthesis

Sub-pathway: S-adenosylmethioninamine from S-adenosyl-L-methionine
Step 1 of 1: S-adenosylmethionine decarboxylase proenzyme, gene speD (Avin_46080), UniProt C1DHY4, EC 4.1.1.50
  S-adenosyl-L-methionine + H(+) = S-adenosyl 3-(methylsulfanyl)propylamine + CO2 [RHEA:15981]
  Cofactors: pyruvate
  Function: Catalyzes the decarboxylation of S-adenosylmethionine to S-adenosylmethioninamine (dcAdoMet), the propylamine donor required for the synthesis of the polyamines spermine and spermidine from the diamine putrescine.
  Evidence for the pathway: by sequence model
